Organism: Homo sapiens

Complexes listed under this subunit:
1. [this subunit] x8 [PDB; PDB:2ek1, PDB:2ek6]

Subunit: RBM12